# KCND2
Type: protein
Organism: Homo sapiens
Identifier: Q9NZV8
Protein name: A-type voltage-gated potassium channel KCND2

Curated causal relations that act on it:
- FLNA (Filamin-A) up-regulates the activity of KCND2 by binding.
  Evidence (PMID 11102480; Rattus norvegicus, cerebellum): Filamin may function as a scaffold protein in the postsynaptic density, mediating a direct link between Kv4.2 and the actin cytoskeleton, and that this interaction is essential for the generation of appropriate Kv4.2 current densities.
- MAPK1 (Mitogen-activated protein kinase 1) up-regulates the activity of KCND2 by phosphorylation at Thr602 (TAIISIPtPPVTTPE), Ser616 (EGDDRPEsPEYSGGN), Thr607 (IPTPPVTtPEGDDRP).
  Evidence (PMID 11080179; Rattus norvegicus, hippocampus): We determined that the Kv4.2 C-terminal cytoplasmic domain is an effective ERK2 substrate, and that it is phosphorylated at three sites: Thr(602), Thr(607), and Ser(616). Phosphorylation of the Kv4.2 channel by ERK during LTP induction may lead to increased excitability and membrane depolarization of neurons, which would increase the magnitude of the calcium influx and the probability of triggering LTP.
- DPP10 (Inactive dipeptidyl peptidase 10) up-regulates the activity of KCND2 by relocalization.
  Evidence (PMID 15454437; Chlorocebus aethiops, COS-7 cell): Coexpression of DPP10 changes the subcellular localization of Kv4.2 expressed in COS-7 cells by promoting surface trafficking.DPP10 accelerates Kv4.2 inactivation at high and low voltages
- DPP6 (A-type potassium channel modulatory protein DPP6) up-regulates the activity of KCND2 by relocalization.
  Evidence (PMID 17130523; Xenopus laevis, oocyte): DPPX-S reduced energy barriers of the voltage-dependent transitions; therefore, this auxiliary subunit may exert a catalytic effect on voltage-dependent gating of Kv4.2 channels. DPPX-S may also accelerate coupled inactivation indirectly
- KCNIP4 (Kv channel-interacting protein 4) up-regulates the activity of KCND2 by relocalization.
  Evidence (PMID 24811166; Xenopus laevis, oocyte): KChIP4 increased the current amplitude of Kv4.2, decelerated the inactivation, and accelerated the recovery from inactivation of Kv4.2. KChIP.is known to promote the translocation of Kv4.2 from the endoplasmic reticulum or Golgi to the cell surface
- IRX5 (Iroquois-class homeodomain protein IRX-5) represses the expression of KCND2 by transcriptional regulation.
  Evidence (PMID 16239150; Mus musculus, endocardium): Irx5 Directly Represses the Kcnd2 Promoter